Relations of Homo sapiens LINC00314 in Comparative Toxicogenomics Database, through Pathway Commons

LINC00314 is affected by aflatoxin B1 [PMID 27153756]; benzo[a]pyrene [PMID 27901495]; poly(amido amine) [PMID 23806026].